6-phosphogluconate dehydrogenase (6-phosphogluconate dehydrogenase, decarboxylating, gnd, UniProt P00350)

Organism: Escherichia coli K-12
EC: 1.1.1.44
Copies in the complex: 2

Reactions catalysed
6-Phosphogluconic acid + NADP => D-Ribulose 5-phosphate + Carbon dioxide + NADPH
gluconate 6-phosphate + NADP => NADPH + Carbon dioxide + D-Ribulose 5-phosphate

Function
Involved in oxidation-reduction process. Catalyzes the oxidative decarboxylation of 6- phosphogluconate to ribulose 5-phosphate and CO(2), with concomitant reduction of NADP to NADPH.